Ubiquinone and other terpenoid-quinone biosynthesis
Source: KEGG, through Pathway Commons. Organism: Homo sapiens.
Linked maps: Oxidative phosphorylation; Phenylalanine, tyrosine and tryptophan biosynthesis; Terpenoid backbone biosynthesis
Pathway Commons derived these pairs by rule from the database's reactions. Any PMIDs belong to those reactions, and may not test the pair.

Network:
- COQ3 catalyses a step that precedes the step catalysed by COQ5; COQ7 [PMID 8621692, 9083049, 10501970, 16624818, 23354120, 24270420 and 7 more].
- COQ5 catalyses a step that precedes the step catalysed by COQ3, COQ6; COQ7 [PMID 8621692, 9083049, 10501970, 16624818, 23354120, 24270420 and 7 more].
- COQ6 catalyses a step that precedes the step catalysed by COQ5.
- COQ7 catalyses a step that precedes the step catalysed by COQ3 [PMID 1965190, 7380842, 10501970, 10777520, 11051212]; COQ5.
- GOT1 catalyses a step that precedes the step catalysed by GOT2 [PMID 7460273, 17442055, 21998747, 27827456]; HPD; TAT [PMID 6128088, 7460273, 7999802, 27827456].
- GOT2 catalyses a step that precedes the step catalysed by GOT1 [PMID 7460273, 17442055, 21998747, 27827456]; HPD; TAT [PMID 754189, 1973834, 3346220, 6930651, 15189131, 15849464].
- TAT catalyses a step that precedes the step catalysed by GOT1 [PMID 6128088, 7460273, 7999802, 27827456]; GOT2 [PMID 754189, 1973834, 3346220, 6930651, 15189131, 15849464]; HPD [PMID 3037254, 5487549, 6128088, 7999802, 9728330, 10942115 and 7 more].
- Each of S-Adenosyl-L-methionine, S-adenosyl-L-homocysteine is consumed under control of COQ3, COQ5.
- Each of Nonaprenyl-4-hydroxybenzoate, Solanesyl diphosphate, C05848, Polyprenyl diphosphate, all-trans-nonaprenyl diphosphate is consumed under control of COQ2.
- Each of C17554, ubiquinones, 3-hexaprenyl-4-hydroxy-5-methoxybenzoic acid, 3-hexaprenyl-4,5-dihydroxybenzoic acid, 3-demethylubiquinone-9, ubiquinone-8, 3-Polyprenyl-4-hydroxy-5-methoxybenzoate is consumed under control of COQ3.
- Each of 2-hexaprenyl-6-methoxyphenol, 2-Polyprenyl-6-methoxyphenol is consumed under control of COQ6.
- 4-hydroxyphenylpyruvic acid is consumed under control of HPD.
- L-tyrosine is consumed under control of GOT1; GOT2, TAT [PMID 1973834].
- Each of 3-demethylubiquinone-8, 2-Polyprenyl-3-methyl-5-hydroxy-6-methoxy-1,4-benzoquinone is consumed under control of COQ3, COQ7.
- Each of 2-hexaprenyl-6-methoxy-1,4-benzoquinone, 2-Polyprenyl-6-methoxy-1,4-benzoquinone is consumed under control of COQ5, COQ6.
- Each of 2-hexaprenyl-6-methoxy-3-methyl-1,4-benzoquinone, 2-Polyprenyl-3-methyl-6-methoxy-1,4-benzoquinone is consumed under control of COQ5, COQ7.
- 4-hydroxybenzoic acid is consumed under control of COQ2 [PMID 15153069].
- 2-oxoglutaric acid is consumed under control of GOT1, GOT2, TAT.
- S-Adenosyl-L-methionine is used to produce 2-Polyprenyl-3-methyl-6-methoxy-1,4-benzoquinone, 2-hexaprenyl-6-methoxy-3-methyl-1,4-benzoquinone, 3-Polyprenyl-4-hydroxy-5-methoxybenzoate, 3-hexaprenyl-4-hydroxy-5-methoxybenzoic acid, S-adenosyl-L-homocysteine, ubiquinone-8, ubiquinones.
- Nonaprenyl-4-hydroxybenzoate is used to produce 4-hydroxybenzoic acid, Polyprenyl diphosphate, Solanesyl diphosphate, all-trans-nonaprenyl diphosphate.
- Each of Solanesyl diphosphate, Polyprenyl diphosphate, 4-hydroxybenzoic acid is used to produce C05848, Nonaprenyl-4-hydroxybenzoate.
- Each of C17554, 3-hexaprenyl-4,5-dihydroxybenzoic acid is used to produce 3-Polyprenyl-4-hydroxy-5-methoxybenzoate, 3-hexaprenyl-4-hydroxy-5-methoxybenzoic acid, S-adenosyl-L-homocysteine.
- C05848 is used to produce 4-hydroxybenzoic acid, Polyprenyl diphosphate, Solanesyl diphosphate.
- Each of 2-hexaprenyl-6-methoxyphenol, 2-Polyprenyl-6-methoxyphenol is used to produce 2-Polyprenyl-6-methoxy-1,4-benzoquinone, 2-hexaprenyl-6-methoxy-1,4-benzoquinone.
- 4-hydroxyphenylpyruvic acid is used to produce homogentisic acid.
- ubiquinones is used to produce 2-Polyprenyl-3-methyl-5-hydroxy-6-methoxy-1,4-benzoquinone, 3-demethylubiquinone-8, S-Adenosyl-L-methionine.
- S-adenosyl-L-homocysteine is used to produce 2-Polyprenyl-3-methyl-5-hydroxy-6-methoxy-1,4-benzoquinone, 2-Polyprenyl-6-methoxy-1,4-benzoquinone, 2-hexaprenyl-6-methoxy-1,4-benzoquinone, 3-demethylubiquinone-8, 3-demethylubiquinone-9, 3-hexaprenyl-4,5-dihydroxybenzoic acid, C17554, S-Adenosyl-L-methionine.
- Each of 3-hexaprenyl-4-hydroxy-5-methoxybenzoic acid, 3-Polyprenyl-4-hydroxy-5-methoxybenzoate is used to produce 3-hexaprenyl-4,5-dihydroxybenzoic acid, C17554, S-Adenosyl-L-methionine.
- Each of L-tyrosine, 2-oxoglutaric acid is used to produce 4-hydroxyphenylpyruvic acid, L-glutamic acid.
- all-trans-nonaprenyl diphosphate is used to produce Nonaprenyl-4-hydroxybenzoate.
- 3-demethylubiquinone-9 is used to produce S-adenosyl-L-homocysteine, ubiquinone-8.
- Each of 3-demethylubiquinone-8, 2-Polyprenyl-3-methyl-5-hydroxy-6-methoxy-1,4-benzoquinone is used to produce 2-Polyprenyl-3-methyl-6-methoxy-1,4-benzoquinone, 2-hexaprenyl-6-methoxy-3-methyl-1,4-benzoquinone, S-adenosyl-L-homocysteine, ubiquinone-8, ubiquinones.
- Each of 2-hexaprenyl-6-methoxy-1,4-benzoquinone, 2-Polyprenyl-6-methoxy-1,4-benzoquinone is used to produce 2-Polyprenyl-3-methyl-6-methoxy-1,4-benzoquinone, 2-Polyprenyl-6-methoxyphenol, 2-hexaprenyl-6-methoxy-3-methyl-1,4-benzoquinone, 2-hexaprenyl-6-methoxyphenol, S-adenosyl-L-homocysteine.
- Each of 2-hexaprenyl-6-methoxy-3-methyl-1,4-benzoquinone, 2-Polyprenyl-3-methyl-6-methoxy-1,4-benzoquinone is used to produce 2-Polyprenyl-3-methyl-5-hydroxy-6-methoxy-1,4-benzoquinone, 2-Polyprenyl-6-methoxy-1,4-benzoquinone, 2-hexaprenyl-6-methoxy-1,4-benzoquinone, 3-demethylubiquinone-8, S-Adenosyl-L-methionine.
- ubiquinone-8 is used to produce 2-Polyprenyl-3-methyl-5-hydroxy-6-methoxy-1,4-benzoquinone, 3-demethylubiquinone-8, 3-demethylubiquinone-9, S-Adenosyl-L-methionine.
- COQ2 controls production of 4-hydroxybenzoic acid, C05848, Nonaprenyl-4-hydroxybenzoate, Polyprenyl diphosphate, Solanesyl diphosphate, all-trans-nonaprenyl diphosphate.
- COQ3 controls production of 2-Polyprenyl-3-methyl-5-hydroxy-6-methoxy-1,4-benzoquinone, 3-Polyprenyl-4-hydroxy-5-methoxybenzoate, 3-demethylubiquinone-8, 3-demethylubiquinone-9, 3-hexaprenyl-4,5-dihydroxybenzoic acid, 3-hexaprenyl-4-hydroxy-5-methoxybenzoic acid, C17554, S-Adenosyl-L-methionine, ubiquinone-8, ubiquinones; S-adenosyl-L-homocysteine [PMID 1965190, 7380842, 10777520, 11051212].
- COQ5 controls production of 2-Polyprenyl-3-methyl-6-methoxy-1,4-benzoquinone, 2-Polyprenyl-6-methoxy-1,4-benzoquinone, 2-hexaprenyl-6-methoxy-1,4-benzoquinone, 2-hexaprenyl-6-methoxy-3-methyl-1,4-benzoquinone, S-Adenosyl-L-methionine, S-adenosyl-L-homocysteine.
- COQ6 controls production of 2-Polyprenyl-6-methoxy-1,4-benzoquinone, 2-Polyprenyl-6-methoxyphenol, 2-hexaprenyl-6-methoxy-1,4-benzoquinone, 2-hexaprenyl-6-methoxyphenol.
- COQ7 controls production of 2-Polyprenyl-3-methyl-5-hydroxy-6-methoxy-1,4-benzoquinone, 2-Polyprenyl-3-methyl-6-methoxy-1,4-benzoquinone, 2-hexaprenyl-6-methoxy-3-methyl-1,4-benzoquinone, 3-demethylubiquinone-8.
- Each of GOT1, GOT2, TAT controls production of 4-hydroxyphenylpyruvic acid, L-glutamic acid.
- HPD controls production of homogentisic acid.
- S-Adenosyl-L-methionine reacts with 2-Polyprenyl-3-methyl-5-hydroxy-6-methoxy-1,4-benzoquinone, 2-Polyprenyl-6-methoxy-1,4-benzoquinone, 2-hexaprenyl-6-methoxy-1,4-benzoquinone, 3-demethylubiquinone-8, 3-demethylubiquinone-9, 3-hexaprenyl-4,5-dihydroxybenzoic acid, C17554.
- Nonaprenyl-4-hydroxybenzoate reacts with C05848, diphosphoric acid.
- Solanesyl diphosphate reacts with 4-hydroxybenzoic acid, Polyprenyl diphosphate.
- C17554 reacts with 3-hexaprenyl-4,5-dihydroxybenzoic acid.
- C05848 reacts with Nonaprenyl-4-hydroxybenzoate, diphosphoric acid.
- Polyprenyl diphosphate reacts with 4-hydroxybenzoic acid, Solanesyl diphosphate.
- Each of Solanesyl diphosphate, all-trans-nonaprenyl diphosphate reacts with 4-hydroxybenzoic acid.
- C05848 reacts with diphosphoric acid.
- 2-hexaprenyl-6-methoxyphenol reacts with 2-Polyprenyl-6-methoxyphenol.
- ubiquinones reacts with S-adenosyl-L-homocysteine, ubiquinone-8.
- S-adenosyl-L-homocysteine reacts with 2-Polyprenyl-3-methyl-6-methoxy-1,4-benzoquinone, 2-hexaprenyl-6-methoxy-3-methyl-1,4-benzoquinone, 3-Polyprenyl-4-hydroxy-5-methoxybenzoate, 3-hexaprenyl-4-hydroxy-5-methoxybenzoic acid, ubiquinone-8.
- 3-hexaprenyl-4-hydroxy-5-methoxybenzoic acid reacts with 3-Polyprenyl-4-hydroxy-5-methoxybenzoate.
- L-tyrosine reacts with 2-oxoglutaric acid.
- 3-demethylubiquinone-8 reacts with 2-Polyprenyl-3-methyl-5-hydroxy-6-methoxy-1,4-benzoquinone.
- 2-hexaprenyl-6-methoxy-1,4-benzoquinone reacts with 2-Polyprenyl-6-methoxy-1,4-benzoquinone.
- 2-hexaprenyl-6-methoxy-3-methyl-1,4-benzoquinone reacts with 2-Polyprenyl-3-methyl-6-methoxy-1,4-benzoquinone.

Genes (9): COQ2, COQ3, COQ5, COQ6, COQ7, GOT1, GOT2, HPD, TAT
Small molecules (29): 2-Polyprenyl-3-methyl-5-hydroxy-6-methoxy-1,4-benzoquinone; 2-Polyprenyl-3-methyl-6-methoxy-1,4-benzoquinone; 2-Polyprenyl-6-methoxy-1,4-benzoquinone; 2-Polyprenyl-6-methoxyphenol; 2-hexaprenyl-6-methoxy-1,4-benzoquinone; 2-hexaprenyl-6-methoxy-3-methyl-1,4-benzoquinone; 2-hexaprenyl-6-methoxyphenol; 2-oxoglutaric acid; 3-Polyprenyl-4-hydroxy-5-methoxybenzoate; 3-demethylubiquinone-8; 3-demethylubiquinone-9; 3-hexaprenyl-4,5-dihydroxybenzoic acid; 3-hexaprenyl-4-hydroxy-5-methoxybenzoic acid; 4-hydroxybenzoic acid; 4-hydroxyphenylpyruvic acid; C05848; C17554; L-glutamic acid; L-tyrosine; Nonaprenyl-4-hydroxybenzoate; Polyprenyl diphosphate; S-Adenosyl-L-methionine; S-adenosyl-L-homocysteine; Solanesyl diphosphate; all-trans-nonaprenyl diphosphate; diphosphoric acid; homogentisic acid; ubiquinone-8; ubiquinones